5-Hydroxytryptamine biosynthesis
Source: PANTHER, through Pathway Commons. Organism: Homo sapiens.
The pairs below are inferred automatically from reactions and complexes. Any citations are for those, not for the pair itself.

Relations between its molecules:
- TPH1 catalyses a step that precedes the step catalysed by DDC [PMID 1540578, 2590185, 7986090, 10872454, 12379098, 12511643 and 1 more].
- TPH2 catalyses a step that precedes the step catalysed by DDC [PMID 1540578, 2590185, 10872454, 12379098, 12511643, 14466899 and 1 more].
- L-tryptophan is consumed under control of TPH1, TPH2 [PMID 10727395, 12379098].
- 5-hydroxy-L-tryptophan is consumed under control of DDC.
- L-tryptophan is used to produce 5-hydroxy-L-tryptophan [PMID 10727395, 12379098].
- 5-hydroxy-L-tryptophan is used to produce serotonin.
- DDC controls production of serotonin.
- Each of TPH1, TPH2 controls production of 5-hydroxy-L-tryptophan [PMID 10727395, 12379098].

Genes (3): DDC, TPH1, TPH2
Small molecules (3): 5-hydroxy-L-tryptophan; L-tryptophan; serotonin